EC 3.1.3.88: 5''-phosphoribostamycin phosphatase

Reaction catalysed:
- 5''-phosphoribostamycin + H2O = ribostamycin + phosphate
Comments:
- Involved in the biosynthetic pathways of several clinically important aminocyclitol antibiotics, including ribostamycin, neomycin and butirosin.
- No metal is required for activity.
Class: Hydrolases (EC 3.-.-.-) > Acting on ester bonds (EC 3.1.-.-) > Phosphoric monoester hydrolases (EC 3.1.3.-)
Rhea reactions: 5''-phosphoribostamycin + H2O = ribostamycin + phosphate (RHEA:33971)
Pathways recorded on its proteins:
- Antibiotic biosynthesis; butirosin biosynthesis (1)

Swiss-Prot proteins (1 in 1 organisms):
- Niallia circulans (Bacillus circulans): btrP (Q4H4E4)
